Organism: Chlorobium limicola (strain DSM 245 / NBRC 103803 / 6330)

Member: S-adenosylmethionine:tRNA ribosyltransferase-isomerase, gene queA (Clim_0514), UniProt B3EGG9, EC 2.4.99.17
  7-aminomethyl-7-carbaguanosine(34) in tRNA + S-adenosyl-L-methionine = epoxyqueuosine(34) in tRNA + adenine + L-methionine + 2 H(+) [RHEA:32155]
  Location: Cytoplasm
  Function: Transfers and isomerizes the ribose moiety from AdoMet to the 7-aminomethyl group of 7-deazaguanine (preQ1-tRNA) to give epoxyqueuosine (oQ-tRNA).
  Evidence for the pathway: by sequence model

Pathway: tRNA-queuosine biosynthesis (trna modification) in Chlorobium limicola (strain DSM 245 / NBRC 103803 / 6330).
